Pathway figure: Proposed schematic of ACh-induced neuroprotection
Paper: ACh Receptors Link Two Signaling Pathways to Neuroprotection against Glutamate-Induced Excitotoxicity in Isolated RGCs. C.O. Asomugha, et al. J Neurochem. ;112(1):214-226. PMC2809138, Figure 8

Caption: Proposed schematic of ACh-induced neuroprotection. Activation of nAChRs triggers cell survival through PI3 kinase → Akt → Bcl-2 and inhibition of the apoptotic p38 MAP kinase → Bcl-2 pathway.
